YNCQ0018W (SGD:S000007315)
Organism: Saccharomyces cerevisiae S288C
Type: Gene Ontology causal activity model

Annotated activities:
- YNCQ0018W acts in mitochondrial translational elongation [PMID 9023104]
- YNCQ0018W has triplet codon-amino acid adaptor activity [PMID 9023104]
Other statements:
- YNCQ0018W (located in mitochondrion) [PMID 9023104]